Organism: Pasteurella multocida (strain Pm70)

Sub-pathway: (S)-malate from fumarate
Step 1 of 1: Fumarate hydratase class II, gene fumC (PM0823), UniProt Q9CMK1, EC 4.2.1.2
  (S)-malate = fumarate + H2O [RHEA:12460]
  Location: Cytoplasm
  Function: Involved in the TCA cycle. Catalyzes the stereospecific interconversion of fumarate to L-malate.
  Evidence for the pathway: by sequence model

Sub-pathway: succinate from succinyl-CoA (ligase route)
Step 1 of 1: Succinate--CoA ligase [ADP-forming] subunit beta, gene sucC (PM0280), UniProt Q9CNZ0, EC 6.2.1.5
  succinyl-CoA + ADP + phosphate => succinate + ATP + CoA [RHEA:17661]
  succinyl-CoA + GDP + phosphate => GTP + succinate + CoA [RHEA:22120]
  Cofactors: Mg(2+)
  Evidence for the pathway: by sequence model

Pathway: tricarboxylic acid cycle (carbohydrate metabolism) in Pasteurella multocida (strain Pm70).
